Reaction: UDP (MNXM1102128) + H(+) (MNXM1) + 9-(alpha-D-glucosyl)-trans-zeatin (MNXM22133) = UDP-alpha-D-glucose (MNXM1364019) + trans-zeatin (MNXM1371472)
Mass and charge balanced.

The same reaction in each source database:
- MetaCyc: UDP-alpha-D-glucose + trans-zeatin => H+ + trans-zeatin-9-N-glucoside + UDP
- ModelSEED: Zeatin + UDP-GLUCOSE = UDP + trans-zeatin-9-N-glucoside
- ModelSEED: UDP-glucose + Zeatin = UDP + trans-zeatin-9-N-glucoside

Names: RXN-4722.c; RXN-4722.c.metaexp.CPD-12575
EC numbers: 2.4.1; 2.4.1.-
Source identifiers: MetaCyc RXN-4722, ModelSEED rxn23978, ModelSEED rxn23979
MetaNetX MNXR144021
